EC 4.4.1.14: 1-aminocyclopropane-1-carboxylate synthase (BRENDA) (part 2 of 4)
Reaction: S-adenosyl-L-methionine = 1-aminocyclopropane-1-carboxylate + methylthioadenosine

Protein in Arabidopsis thaliana: studied in [Abel 1995, Woeste 1999, Jakubowicz 2002, Christians 2009, Tang 2008, Yoon 2013, Lee 2017]; ACS2 (Q06402) (brassinosteroid enhances the expression of the auxin-responsive ACC synthase 4) [Joo 2006]; ecotype Columbia [Xu 2008]; ACS5 (Q37001) [Lin 2010]; ACS2 (Q06402), ACS6 (Q9SAR0) [Skottke 2011]; ACS2 (Q06402), ACS6 (Q9SAR0) (ACS2 (Q06402): isoform ACS2; ACS6 (Q9SAR0): isoform ACS6) [Datta 2015]
Natural substrates and products in Arabidopsis thaliana: S-adenosyl-L-methionine -> 1-aminocyclopropane-1-carboxylate + methylthioadenosine [Jakubowicz 2002]
Substrates and products in Arabidopsis thaliana: S-adenosyl-L-methionine -> 1-aminocyclopropane-1-carboxylate + methylthioadenosine [Joo 2006, Xu 2008, Christians 2009, Tang 2008]
Cofactors in Arabidopsis thaliana: pyridoxal 5'-phosphate [Jakubowicz 2002, Xu 2008, Christians 2009, Tang 2008]
Activators (+) in Arabidopsis thaliana: 1-aminocyclopropane-1-carboxylate (the expression of ACS7 is enhanced by 0.02 mM 1-aminocyclopropane-1-carboxylate) [Tang 2008]; 3-indole acetic acid (exogenous treatment with 3-indole acetic acid increases the promoter activity of ACS4) [Tang 2008]; abscisic acid (exogenous treatment with abscisic acid increases the promoter activity of ACS4) [Tang 2008]; ethylene (ethylene enhances the promoter activities of ACS4 and ACS7 genes but exhibits no obvious impacts on that of ACS5) [Tang 2008]; jasmonic acid (exogenous treatment with jasmonic acid increases the promoter activity of ACS4) [Tang 2008]
Inhibitors (-) in Arabidopsis thaliana: aminooxyacetic acid [Xu 2008]; aminoethoxyvinylglycine [Christians 2009, Lin 2010]; EOL1 (also named ETO1-LIKE 1, directs the degradation of type-2 ACS proteins (ACS4, ACS5 and ACS9) but not of type-1 or type-3 ACSs) [Christians 2009]; 2-(cyclopentylamino)-7,7-dimethyl-7,8-dihydroquinazolin-5(6H)-one (inhibition of ethylene biosynthesis at the step of converting S-adenosylmethionine to 1-aminocyclopropane-1-carboxylic acid by ACC synthase) [Lin 2010]; 2-(cyclopentylamino)-7-(4-methylphenyl)-7,8-dihydroquinazolin-5(6H)-one (inhibition of ethylene biosynthesis at the step of converting S-adenosylmethionine to 1-aminocyclopropane-1-carboxylic acid by ACC synthase) [Lin 2010]; 7-(4-methoxyphenyl)-2-(phenylamino)-7,8-dihydroquinazolin-5(6H)-one (inhibition of ethylene biosynthesis at the step of converting S-adenosylmethionine to 1-aminocyclopropane-1-carboxylic acid by ACC synthase) [Lin 2010]
Ki in Arabidopsis thaliana: 0.000015 mM for 7-(4-methoxyphenyl)-2-(phenylamino)-7,8-dihydroquinazolin-5(6H)-one (pH 8.0, 25°C) [Lin 2010]; 0.000023 mM for aminoethoxyvinylglycine (pH 8.0, 25°C) [Lin 2010]
IC50 in Arabidopsis thaliana: 0.0005 mM for 7-(4-methoxyphenyl)-2-(phenylamino)-7,8-dihydroquinazolin-5(6H)-one (pH 8.0, 25°C) [Lin 2010]; 0.0007 mM for aminoethoxyvinylglycine (pH 8.0, 25°C) [Lin 2010]; 0.0014 mM for 2-(cyclopentylamino)-7-(4-methylphenyl)-7,8-dihydroquinazolin-5(6H)-one (pH 8.0, 25°C) [Lin 2010]; 0.0079 mM for 2-(cyclopentylamino)-7,7-dimethyl-7,8-dihydroquinazolin-5(6H)-one (pH 8.0, 25°C) [Lin 2010]
Function in Arabidopsis thaliana: metabolism (proteolytic turnover of the ACS6 protein is retarded when protein phosphatase 2A activity is reduced. Protein phosphatase 2A and ACS6 proteins associate in seedlings and RCN1-containing protein phosphatase 2A complexes specifically dephosphorylate a C-terminal ACS6 phosphopeptide) [Skottke 2011]; physiological function (ethylene overproduction in protein phosphatase 2A-deficient plants requires isoforms ACS2 and ACS6) [Skottke 2011]; metabolism (the enzyme catalyzes the generally rate-limiting step in the biosynthesis of the phytohormone ethylene. 14-3-3 proteins exhibit a regulatory function in the pathway by reducing the degradation of 1-aminocyclopropane-1-carboxylate synthase through components of a CULLIN-3 E3 ubiquitin ligase, i.e. ethylene-overproducer 1-like proteins or ETO1/EOLs, that target a subset of the 1-aminocyclopropane-1-carboxylate synthase proteins for rapid degradation by the 26S proteasome. 14-3-3 protein positively regulates type-2 ACS protein stability by both increasing the turnover of the ETO1/EOL BTB E3 ligases that target type-2 ACS proteins and by an ETO1/EOL-independent mechanism. 14-3-3 protein promotes the degradation of ETO1/EOLs, likely via the 26S proteasome pathway) [Yoon 2013]; 14-3-3 proteins interact with multiple 1-aminocyclopropane-1-carboxylate synthase isoforms in Arabidopsis thaliana, 14-3-3 likely acts on all three classes of enzyme proteins [Yoon 2013]; physiological function (transgenic Arabidopsis thaliana plants expressing Lycopersicum esculentum gamma-glutamyl-cysteine synthetase exhibit remarkable upregulation of isoforms ACS2, ACS6, and ACO1 at transcript as well as protein levels, while they are downregulated in the GSH-depleted phytoalexin deficient2-1 mutant. Presence of enhanced levels of GSH induce ACS2 and ACS6 transcription in a WRKY33-dependent manner, while ACO1 transcription remains unaffected) [Datta 2015]; metabolism (abscisic acid, auxin, gibberellic acid, methyl jasmonic acid, and salicylic acid differentially regulate the stability of ACS proteins, with distinct effects on various isoforms. Heterodimerization between ACS isoforms from distinct subclades results in increased stability of the shorter-lived partner, i.e. isoform ACS7 has a regulatory function to influence the stability of type-1 and type-2 ACS proteins through the formation of heterodimers) [Lee 2017]
Localisation in Arabidopsis thaliana: cytoplasm [Yoon 2013]
Source tissue in Arabidopsis thaliana: seedling [Joo 2006, Xu 2008, Christians 2009, Tang 2008]; root [Xu 2008]; hypocotyl [Christians 2009]; seedling (specific ACS isozymes are targets for regulation by protein phosphatase 2A during Arabidopsis thaliana seedling growth and reduced protein phosphatase 2A function causes increased ACS activity in the roots curl in 1-N-naphthylphthalamic acid 1 mutant) [Skottke 2011]
Post-translational modification in Arabidopsis thaliana: posttranslational regulation of ethylene biosynthesis [Woeste 1999]; phosphoprotein (RCN1-containing protein phosphatase 2A complexes specifically dephosphorylate a C-terminal ACS6 phosphopeptide) [Skottke 2011]
Variants in Arabidopsis thaliana: transformation of Arabidopsis by the floral dip method to yield an AtACS4 and b-glucuronidase construct, characterization of atacs4, atacs8 and atacs4atacs8 knockouts, auxin-resistant 1, axr1-3, and auxin-resistant 2, axr2-1, mutants can not be activated by brassinosteroid [Joo 2006]; a transient expression system in Arabidopsis protoplasts is used to determine if the interaction with 14-3-3 protein increases the half-life of ACS5. Coexpression of HA-14-3-3v increases the half-life of myc-tagged ACS5 protein in this system [Yoon 2013]
Subunits in Arabidopsis thaliana: x * 53800, iosenzymes ACS4 and ACS5 [Jakubowicz 2002]; x * 54600, iosenzyme ACS1 [Jakubowicz 2002]; x * 55600, iosenzyme ACS2 [Jakubowicz 2002]
Molecular weight in Arabidopsis thaliana: 53800 Da (conceptual translation) [Abel 1995]; 53800 Da (x * 53800, iosenzymes ACS4 and ACS5) [Jakubowicz 2002]; 54600 Da (x * 54600, iosenzyme ACS1) [Jakubowicz 2002]; 55600 Da (x * 55600, iosenzyme ACS2) [Jakubowicz 2002]
pI in Arabidopsis thaliana: 7.3-7.4 (isoenzymes ACS1 and ACS2) [Jakubowicz 2002]; 7.5 (isoenzyme ACS5) [Jakubowicz 2002]; 8.2 (isoenzyme ACS4) [Jakubowicz 2002]
Stability in Arabidopsis thaliana: 14-3-3 proteins interact with multiple 1-aminocyclopropane-1-carboxylate synthase isoforms in Arabidopsis thaliana leading to stabilization of the isozymes [Yoon 2013]
Cloning in Arabidopsis thaliana: expression in Escherichia coli [Abel 1995]; isoform ACS5, expression in Escherichia coli [Lin 2010]; coexpression of HA-tagged EOL2, HA-tagged isozyme ACS5, and increasing levels of HA-tagged 14-3-3omega protein in Arabidospis thaliana protoplasts, seedling phenotypes, overview [Yoon 2013]
Application in Arabidopsis thaliana: agriculture (expression of ACC synthase is the rate limiting step in ethylene biosynthesis and is controlled by a multiple regulatory pathway of auxin, brassinosteroid and light in Arabidopsis seedlings) [Joo 2006]; agriculture (identification of compounds inhibiting ethylene biosynthesis at the step of converting S-adenosylmethionine to 1-aminocyclopropane-1-carboxylic acid by ACC synthase) [Lin 2010]; agriculture (ethylene overproduction in protein phosphatase 2A-deficient plants requires isoforms ACS2 and ACS6) [Skottke 2011]
Names used in Arabidopsis thaliana: ACS [Jakubowicz 2002, Xu 2008, Yoon 2013]; 1-aminocyclopropane-1-carboxylate synthase [Joo 2006]; 1-aminocyclopropane-1-carboxylate synthase 4 [Joo 2006]; AtACS4 gene (12 AtACS genes in Arabidopsis thaliana) [Joo 2006]; S-adenosyl-L-methionine methylthioadenosine-lyase [Joo 2006, Tang 2008]; 1-aminocyclopropane carboxylic acid synthase [Xu 2008, Christians 2009, Tang 2008]; ACC synthase [Xu 2008]; ACS4 (type-2 ACS isozyme) [Christians 2009]; ACS5 (type-2 ACS isozyme) [Christians 2009]; ACS9 (type-2 ACS isozyme) [Christians 2009]; type-2 ACC synthase [Christians 2009]; ACC synthase (key enzyme for ethylene biosynthesis) [Tang 2008]; ACS4 (isozyme) [Tang 2008]; ACS5 (isozyme) [Tang 2008]; ACS7 (isozyme) [Tang 2008]; ACS5 [Lin 2010]; ACS2 [Skottke 2011]; ACS4 [Skottke 2011]; ACS6 [Skottke 2011]

Protein in Cucurbita maxima: studied in [Nakajima 1986, Jakubowicz 2002]; Duch. cv. Ebisu, winter squash [Kato 2000]
Natural substrates and products in Cucurbita maxima: S-adenosyl-L-methionine -> 1-aminocyclopropane-1-carboxylate + methylthioadenosine (biosynthesis of ethylene: plant hormone) [Nakajima 1986]; S-adenosyl-L-methionine -> 1-aminocyclopropane-1-carboxylate + methylthioadenosine [Jakubowicz 2002, Kato 2000]
Substrates and products in Cucurbita maxima: not: S-adenosylhomocysteine [Nakajima 1986]; L-methionine [Nakajima 1986]; S-methylthionine [Nakajima 1986]
Cofactors in Cucurbita maxima: pyridoxal 5'-phosphate (small amounts, firmly bound) [Nakajima 1986]; pyridoxal 5'-phosphate [Jakubowicz 2002, Kato 2000]
Metals and ions in Cucurbita maxima: no effect: Mg2+, Mn2+, Co2+ [Nakajima 1986]
Inhibitors (-) in Cucurbita maxima: aminoethoxyvinylglycine [Nakajima 1986]; aminooxyacetic acid [Nakajima 1986]; Cu2+ [Nakajima 1986]; homocysteine (slight) [Nakajima 1986]; S-adenosyl-L-methionine (in presence of pyridoxal 5'-phosphate) [Nakajima 1986]; S-adenosylhomocysteine [Nakajima 1986]; Semicarbazide [Nakajima 1986]; Zn2+ [Nakajima 1986]
KM in Cucurbita maxima: 0.0133 mM for S-adenosyl-L-methionine [Nakajima 1986]; 0.12 mM for S-adenosyl-L-methionine [Nakajima 1986]
Specific activity in Cucurbita maxima: 0.22 µmol/min/mg [Nakajima 1986]
Source tissue in Cucurbita maxima: fruit [Nakajima 1986]; mesocarp [Nakajima 1986]
Subunits in Cucurbita maxima: dimer (2 * 84000, SDS-PAGE) [Nakajima 1986]; x * 55800, iosenzyme ACS [Jakubowicz 2002]
Molecular weight in Cucurbita maxima: 84000 Da (2 * 84000, SDS-PAGE) [Nakajima 1986]; 160000 Da (gel filtration) [Nakajima 1986]; 55800 Da (x * 55800, iosenzyme ACS) [Jakubowicz 2002]
pH optimum in Cucurbita maxima: 9.5 [Nakajima 1986]
pH range in Cucurbita maxima: 7-10 [Nakajima 1986]
pI in Cucurbita maxima: 5 (isoenzyme ACS) [Jakubowicz 2002]
Names used in Cucurbita maxima: ACS [Jakubowicz 2002]; ACC synthase [Kato 2000]

Protein in Vigna radiata var. radiata: studied in [Ke 2007]
Substrates and products in Vigna radiata var. radiata: S-adenosyl-L-methionine -> 1-aminocyclopropane-1-carboxylate + methylthioadenosine [Ke 2007]
Activators (+) in Vigna radiata var. radiata: methylviologen (generator of superoxide radicals) [Ke 2007]; scavengers of reactive oxygen species like 1,4-diazabicyclo(2,2,2) octane, superoxide dismutase, n-propyl gallate, catalase have no effect [Ke 2007]; xanthine-xanthine oxidase (generator of superoxide radicals) [Ke 2007]
KM in Vigna radiata var. radiata: 0.02927 mM for S-adenosyl-L-methionine (without chilling in the presence of xanthinexanthine oxidase and catalase) [Ke 2007]; 0.03168 mM for S-adenosyl-L-methionine (8 h after chilling) [Ke 2007]; 0.03213 mM for S-adenosyl-L-methionine (without chilling in the presence of xanthinexanthine oxidase) [Ke 2007]; 0.03565 mM for S-adenosyl-L-methionine (without chilling in the presence of methylviologen and catalase) [Ke 2007]; 0.03608 mM for S-adenosyl-L-methionine (without chilling in the presence of methylviologen) [Ke 2007]; 0.03977 mM for S-adenosyl-L-methionine (8 h after chilling in the presence of catalase) [Ke 2007]; 0.03977 mM for S-adenosyl-L-methionine (8 h after chilling in the presence of n-propyl gallate) [Ke 2007]; 0.04 mM for S-adenosyl-L-methionine (3 h after chilling) [Ke 2007]; 0.04056 mM for S-adenosyl-L-methionine (8 h after chilling in the presence of superoxide dismutase) [Ke 2007]; 0.04098 mM for S-adenosyl-L-methionine (without chilling in the presence of xanthinexanthine oxidase and superoxide dismutase) [Ke 2007]; 0.04101 mM for S-adenosyl-L-methionine (12 h after chilling) [Ke 2007]; 0.04136 mM for S-adenosyl-L-methionine (without chilling in the presence of methylviologen and superoxide dismutase) [Ke 2007]; 0.04208 mM for S-adenosyl-L-methionine (without chilling in the presence of xanthinexanthine oxidase and n-propyl gallate) [Ke 2007]; 0.04216 mM for S-adenosyl-L-methionine (without chilling in the presence of xanthinexanthine oxidase and 1,4-diazabicyclo(2,2,2) octane) [Ke 2007]; 0.04322 mM for S-adenosyl-L-methionine (without chilling in the presence of methylviologen and 1,4-diazabicyclo(2,2,2) octane) [Ke 2007]; 0.04438 mM for S-adenosyl-L-methionine (without chilling in the presence of methylviologen and n-propyl gallate) [Ke 2007]; 0.04443 mM for S-adenosyl-L-methionine (8 h after chilling in the presence of 1,4-diazabicyclo(2,2,2) octane) [Ke 2007]; 0.05232 mM for S-adenosyl-L-methionine [Ke 2007]; 0.05712 mM for S-adenosyl-L-methionine (without chilling in the presence of H2O2) [Ke 2007]
Specific activity in Vigna radiata var. radiata: 0.0000002333 µmol/min/mg (control, fresh weight) [Ke 2007]; 0.000000315 µmol/min/mg (3rd h after 5h of chilling, fresh weight) [Ke 2007]; 0.0000003683 µmol/min/mg (12th h after 5h of chilling, fresh weight) [Ke 2007]; 0.0000004366 µmol/min/mg (7th h after 5h of chilling, fresh weight) [Ke 2007]
Source tissue in Vigna radiata var. radiata: seed [Ke 2007]
Purification in Vigna radiata var. radiata: by centrifugation and Sephadex G-25 column chromatography [Ke 2007]
Application in Vigna radiata var. radiata: food industry (chilling stress induces increased ethylene production, O2 is involved in the chilling induced increases in ACS activity, but not H2O2) [Ke 2007]
Names used in Vigna radiata var. radiata: 1-aminocyclopropane-1-carboxylate synthase [Ke 2007]; S-adenosyl-L-methionine methylthioadenosine-lyase [Ke 2007]

Protein in Prunus salicina: ACS1 (B2XCJ7), ACS3 (B2XCJ8), ACS3a (B2XCJ9), ACS3b (B2XCK0), ACS4 (B2XCK1), ACS5 (B2XCK2) (ACS1 (B2XCJ7): isozyme ACS1; cultivars Early Golden and Shiro; ACS3 (B2XCJ8), ACS3a (B2XCJ9), ACS3b (B2XCK0): isozyme ACS3, fragments; cultivars Early Golden and Shiro; ACS4 (B2XCK1): isozyme ACS4, fragment; cultivars Early Golden and Shiro; ACS5 (B2XCK2): isozyme ACS5; cultivars Early Golden and Shiro) [El-Sharkawy 2008]
Substrates and products in Prunus salicina: S-adenosyl-L-methionine -> 1-aminocyclopropane-1-carboxylate + methylthioadenosine [El-Sharkawy 2008]
Cofactors in Prunus salicina: pyridoxal 5'-phosphate [El-Sharkawy 2008]
Activators (+) in Prunus salicina: 1-naphthyl acetic acid (plant tissues treated with 1-naphthyl acetic acid exhibit dramatic increases in isozyme ACS1 mRNA level) [El-Sharkawy 2008]; 1-naphthyl acetic acid (plant tissues treated with 1-naphthyl acetic acid exhibit dramatic increases in isozyme ACS3 mRNA level) [El-Sharkawy 2008]; 1-naphthyl acetic acid (plant tissues treated with 1-naphthyl acetic acid exhibit dramatic increases in isozyme ACS5 mRNA level) [El-Sharkawy 2008]; 3-indole acetic acid (plant tissues treated with 3-indole acetic acid exhibit dramatic increases in isozyme ACS1 mRNA level) [El-Sharkawy 2008]; 3-indole acetic acid (plant tissues treated with 3-indole acetic acid exhibit dramatic increases in isozyme ACS3 mRNA level) [El-Sharkawy 2008]; 3-indole acetic acid (plant tissues treated with 3-indole acetic acid exhibit dramatic increases in isozyme ACS5 mRNA level) [El-Sharkawy 2008]; 3-indole butyric acid (plant tissues treated with 3-indole butyric acid exhibit dramatic increases in isozyme ACS1 level) [El-Sharkawy 2008]; 3-indole butyric acid (plant tissues treated with 3-indole butyric acid exhibit dramatic increases in isozyme ACS3 level) [El-Sharkawy 2008]; 3-indole butyric acid (plant tissues treated with 3-indole butyric acid exhibit dramatic increases in isozyme ACS5 level) [El-Sharkawy 2008]; auxin [El-Sharkawy 2008]; cytokinin [El-Sharkawy 2008]; cytokinin (a dramatic increase in ACS1 transcript levels is detected with increasing cytokinin concentrations (0.004-0.04 mM)) [El-Sharkawy 2008]; ethylene (activates transcription of isozyme ACS1) [El-Sharkawy 2008]; ethylene (activates transcription of isozyme ACS4) [El-Sharkawy 2008]; gibberellin (isozyme ACS1 expression level is slightly induced by 0.0004 mM gibberellin and declines thereafter to reach their basal level with higher concentrations) [El-Sharkawy 2008]; gibberellin (isozyme ACS3 expression level is slightly induced by 0.0004 mM gibberellin and declines thereafter to reach their basal level with higher concentrations) [El-Sharkawy 2008]; gibberellin (isozyme ACS5 expression level is slightly induced by 0.0004 mM gibberellin and declines thereafter to reach their basal level with higher concentrations) [El-Sharkawy 2008]; isozyme ACS4 is not activated by treatments with gibberellin, cytokinin, 3-indole acetic acid, 1-naphthyl acetic acid, and 3-indole butyric acid [El-Sharkawy 2008]
Inhibitors (-) in Prunus salicina: 1-methylcyclopropene (completely inhibits the ethylene-associated transcription of isozyme ACS1 in the whole fruit; completely inhibits the ethylene-associated transcription of isozyme ACS4 in the whole fruit) [El-Sharkawy 2008]
Source tissue in Prunus salicina: fruit [El-Sharkawy 2008]; leaf [El-Sharkawy 2008]
Names used in Prunus salicina: 1-aminocyclopropane carboxylic acid synthase [El-Sharkawy 2008]; ACS1 [El-Sharkawy 2008]; ACS3 [El-Sharkawy 2008]; ACS4 [El-Sharkawy 2008]; ACS5 [El-Sharkawy 2008]

Protein in Picea glauca: ACS1 (A2IA37), ACS2 (A2IA38), ACS3a (A2IA39), ACS3b (A2IA40), ACS4 (A2IA41) (ACS2 (A2IA38): x engelmannii, Pge, Fal-1028; ACS3a (A2IA39): x engelmannii, Fal-1028; ACS3b (A2IA40): x engelmannii, Fal-1028; ACS4 (A2IA41): PG29) [Ralph 2007]
Substrates and products in Picea glauca: S-adenosyl-L-methionine -> 1-aminocyclopropane-1-carboxylate + methylthioadenosine [Ralph 2007]
Source tissue in Picea glauca: shoot (bud) [Ralph 2007]; stem cortex (wounded bark) [Ralph 2007]
Molecular weight in Picea glauca: 50000 Da (predicted) [Ralph 2007]; 50400 Da (predicted) [Ralph 2007]; 58100 Da (predicted) [Ralph 2007]; 58200 Da (predicted) [Ralph 2007]; 58800 Da (predicted) [Ralph 2007]
pI in Picea glauca: 5.7 [Ralph 2007]; 5.93 [Ralph 2007]; 6.19 [Ralph 2007]; 8.48 [Ralph 2007]
Cloning in Picea glauca: into Escherichia coli, pCR2.1-TOPO vector for sequencing [Ralph 2007]
Purification in Picea glauca: by centrifugation and Sephadex G-25 column chromatography [Ralph 2007]
Application in Picea glauca: agriculture (the enzyme regulates ethylene production in conifers, ethylene signalling induces chemical defenses against insects or pathogens) [Ralph 2007]
Names used in Picea glauca: 1-aminocyclopropane-1-carboxylate synthase [Ralph 2007]; ACS1 [Ralph 2007]; ACS2 [Ralph 2007]; ACS3 [Ralph 2007]; ACS4 [Ralph 2007]; PgACS1 [Ralph 2007]; PgACS2 [Ralph 2007]; PgACS3a [Ralph 2007]; PgACS3b [Ralph 2007]; PgACS4 [Ralph 2007]; S-adenosyl-L-methionine methylthioadenosine-lyase [Ralph 2007]

Protein in Citrullus colocynthis x Citrullus lanatus var. lanatus: ACS1 (B2WR79), ACS2 (B2WR80), ACS3 (B2WR81), ACS4 (B2WR82) (ACS1 (B2WR79): isozyme ACS1; variant lanatus; ACS2 (B2WR80): isozyme ACS2, fragment; variant lanatus; ACS3 (B2WR81): isozyme ACS3; variant lanatus; ACS4 (B2WR82): isozyme ACS4, fragment; variant lanatus) [Salman-Minkov 2008]
Substrates and products in Citrullus colocynthis x Citrullus lanatus var. lanatus: S-adenosyl-L-methionine -> 1-aminocyclopropane-1-carboxylate + methylthioadenosine [Salman-Minkov 2008]
Cofactors in Citrullus colocynthis x Citrullus lanatus var. lanatus: pyridoxal 5'-phosphate [Salman-Minkov 2008]
Activators (+) in Citrullus colocynthis x Citrullus lanatus var. lanatus: 1-aminocyclopropane-1-carboxylate [Salman-Minkov 2008]; 1-aminocyclopropane-1-carboxylate (expression of ACS1 is up-regulated by exogenous treatment with 0.1 mM 1-aminocyclopropane-1-carboxylate) [Salman-Minkov 2008]; auxin [Salman-Minkov 2008]; auxin (expression of ACS1 is up-regulated by exogenous treatment with auxin) [Salman-Minkov 2008]; gibberellin [Salman-Minkov 2008]; gibberellin (expression of ACS1 is up-regulated by exogenous treatment with 0.5 mM gibberellin) [Salman-Minkov 2008]; iodoacetic acid [Salman-Minkov 2008]; iodoacetic acid (0.05 mM) [Salman-Minkov 2008]
Inhibitors (-) in Citrullus colocynthis x Citrullus lanatus var. lanatus: 1-aminoethoxyvinyl glycine [Salman-Minkov 2008]
Source tissue in Citrullus colocynthis x Citrullus lanatus var. lanatus: cotyledon [Salman-Minkov 2008]; flower [Salman-Minkov 2008]; leaf [Salman-Minkov 2008]; not detecte in flower, leaf, shoot, stem, tendril, root, and cotyledon [Salman-Minkov 2008]; root [Salman-Minkov 2008]; shoot [Salman-Minkov 2008]; stem [Salman-Minkov 2008]; stem (ACS1 is not expressed in stem) [Salman-Minkov 2008]; tendril [Salman-Minkov 2008]; tendril (the highest ACS1 transcript level is detected in tendrils) [Salman-Minkov 2008]
Names used in Citrullus colocynthis x Citrullus lanatus var. lanatus: ACC synthase [Salman-Minkov 2008]; ACS1 (isozyme) [Salman-Minkov 2008]; ACS2 (isozyme) [Salman-Minkov 2008]; ACS3 (isozyme) [Salman-Minkov 2008]; ACS4 (isozyme) [Salman-Minkov 2008]

Protein in Vigna radiata: mung bean [Tsai 1988, Tsai 1991]; studied in [Jakubowicz 2002, Wever 2009]
Natural substrates and products in Vigna radiata: S-adenosyl-L-methionine -> 1-aminocyclopropane-1-carboxylate + methylthioadenosine (biosynthesis of ethylene: plant hormone) [Tsai 1988]; S-adenosyl-L-methionine -> 1-aminocyclopropane-1-carboxylate + methylthioadenosine [Jakubowicz 2002]
Cofactors in Vigna radiata: pyridoxal 5'-phosphate (one per subunit) [Tsai 1991]; pyridoxal 5'-phosphate [Jakubowicz 2002]
KM in Vigna radiata: 0.055 mM for S-adenosyl-L-methionine [Tsai 1988]
Specific activity in Vigna radiata: 0.35 µmol/min/mg [Tsai 1988]
Source tissue in Vigna radiata: hypocotyl (etiolated) [Tsai 1988, Tsai 1991]
Subunits in Vigna radiata: dimer (2 * 65000, SDS-PAGE) [Tsai 1988]; dimer [Tsai 1991]; x * 54600, iosenzyme ACS1 [Jakubowicz 2002]
Molecular weight in Vigna radiata: 65000 Da (2 * 65000, SDS-PAGE) [Tsai 1988]; 125000 Da (gel filtration) [Tsai 1988]; 54600 Da (x * 54600, iosenzyme ACS1) [Jakubowicz 2002]
pH optimum in Vigna radiata: 8 [Tsai 1988, Tsai 1991]
pH range in Vigna radiata: 7-9 (75% and 60% of optimal activity at pH 7.0 and pH 9.0) [Tsai 1988]
Temperature optimum in Vigna radiata: 35 °C [Tsai 1988]
pI in Vigna radiata: 6 (isoenzyme ACS1) [Jakubowicz 2002]
pH stability in Vigna radiata: 6-7 [Tsai 1991]
Thermal stability in Vigna radiata: 40 °C (inactivated above) [Tsai 1988]
Stability in Vigna radiata: high phosphate concentrations stabilize [Tsai 1988]
Storage in Vigna radiata: 4°C, potassium buffer, 10 days, 50% activity lost [Tsai 1991]
Names used in Vigna radiata: ACS [Jakubowicz 2002]; aminocyclopropane-1-carboxylate synthase [Wever 2009]

Protein in Cucurbita pepo: ACC1A (P23279) (zucchini) [Huxtable 1998]; zucchini [Sato 1991, Zhou 1998]; studied in [Jakubowicz 2002]
Natural substrates and products in Cucurbita pepo: S-adenosyl-L-methionine -> 1-aminocyclopropane-1-carboxylate + methylthioadenosine (biosynthesis of ethylene: plant hormone) [Huxtable 1998, Sato 1991, Zhou 1998]; S-adenosyl-L-methionine -> 1-aminocyclopropane-1-carboxylate + methylthioadenosine [Jakubowicz 2002]
Cofactors in Cucurbita pepo: pyridoxal 5'-phosphate [Jakubowicz 2002]
KM in Cucurbita pepo: 0.023 mM for S-adenosyl-L-methionine (refolded enzyme) [Huxtable 1998]; 0.017 mM for S-adenosyl-L-methionine [Sato 1991]
Specific activity in Cucurbita pepo: 1.5 µmol/min/mg (refolded enzyme) [Huxtable 1998]; 0.58 µmol/min/mg [Sato 1991]
Subunits in Cucurbita pepo: dimer (2 * 46000, SDS-PAGE) [Sato 1991]; x * 55800, iosenzyme ACS1A [Jakubowicz 2002]; x * 55900, iosenzyme ACS1B [Jakubowicz 2002]
Molecular weight in Cucurbita pepo: 100000 Da (refolded enzyme, gel filtration) [Huxtable 1998]; 46000 Da (2 * 46000, SDS-PAGE) [Sato 1991]; 55800 Da (x * 55800, iosenzyme ACS1A) [Jakubowicz 2002]; 55900 Da (x * 55900, iosenzyme ACS1B) [Jakubowicz 2002]
pH optimum in Cucurbita pepo: 9.5 [Sato 1991]
Cloning in Cucurbita pepo: expression in Escherichia coli [Huxtable 1998, Sato 1991, Zhou 1998]; expression in Escherichia coli and Saccharomyces cerevisiae [Jakubowicz 2002]
Purification in Cucurbita pepo: inclusion body purified [Huxtable 1998]
Renaturation in Cucurbita pepo: refolding by a combination of dialysis and dilution in 100mM MOPS, pH 8, 30 mM Chaps and 5 mM GSH [Huxtable 1998]
Names used in Cucurbita pepo: ACS [Jakubowicz 2002]

References:
[Tsai 1988] Tsai, D.S.; Arteca, R.N.; Bachman, J.M.; Phillips, A.T. Purification and characterization of 1-aminocyclopropane-1-carboxylate synthase from etiolated mung bean hypocotyls (1988), Arch. Biochem. Biophys., 264, 632-640.
[Nakajima 1986] Nakajima, N.; Imaseki, H. Purification and properties of 1-aminocyclopropane-1-carboxylate synthase of mesocarp of Cucurbita maxima Duch. fruits (1986), Plant Cell Physiol., 27, 969-980.
[Huxtable 1998] Huxtable, S.; Zhou, H.; Wong, S.; Li, N. Renaturation of 1-aminocyclopropane-1-carboxylate synthase expressed in Escherichia coli in the form of inclusion bodies into a dimeric and catalytically active enzyme (1998), Protein Expr. Purif., 12, 305-314.
[Sato 1991] Sato, T.; Oeller, P.W.; Theologis, A. The 1-aminocyclopropane-1-carboxylate synthase of Cucurbita. Purification, properties, expression in Escherichia coli, and primary structure determination by DNA sequence analysis (1991), J. Biol. Chem., 266, 3752-3759.
[Abel 1995] Abel, S.; Nguyen, M.D.; Chow, W.; Thiologis, A. ACS4, a primary indoleacetic acid-responsive gene encoding 1-aminocyclopropane-1-carboxylate synthase in Arabidopsis thaliana. Structural characterization, expression in Escherichia coli, and expression characteristics in response to auxin (1995), J. Biol. Chem., 270, 19093-19099.
[Zhou 1998] Zhou, H.; Huxtable, S.; Xin, H.; Li, N. Enhanced high-level expression of soluble 1-aminocyclopropane-1-carboxylase synthase and rapid purification by expanded-bed adsorption (1998), Protein Expr. Purif., 14, 178-184.
[Woeste 1999] Woeste, K.E.; Ye, C.; Kieber, J.J. Two Arabidopsis mutants that overproduce ethylene are affected in the posttranscriptional regulation of 1-aminocyclopropane-1-carboxylic acid synthase (1999), Plant Physiol., 119, 521-529.
[Tsai 1991] Tsai, D.S.; Arteca, R.N.; Arteca, J.M.; Phillips, A.T. Characterization of 1-aminocyclopropane-1-carboxylate synthase purified form mung bean hypocotyls (1991), J. Plant Physiol., 137, 301-306.
[Jakubowicz 2002] Jakubowicz, M. Structure, catalytic activity and evolutionary relationships of 1-aminocyclopropane-1-carboxylate synthase, the key enzyme of ethylene synthesis in higher plants (2002), Acta Biochim. Pol., 49, 757-774.
[Kato 2000] Kato, M.; Hayakawa, Y.; Hyodo, H.; Ikoma, Y.; Yano, M. Wound-induced ethylene synthesis and expression and formation of 1-aminocyclopropane-1-carboxylate (ACC) synthase, ACC oxidase, phenylalanine ammonia-lyase, and peroxidase in wounded mesocarp tissue of Cucurbita maxima (2000), Plant Cell Physiol., 41, 440-447.
[Joo 2006] Joo, S.; Seo, Y.S.; Kim, S.M.; Hong, D.K.; Park, K.Y.; Kim, W.T. Brassinosteroid induction of AtACS4 encoding an auxin-responsive 1-aminocyclopropane-1-carboxylate synthase 4 in Arabidopsis seedlings (2006), Physiol. Plant., 126, 592-604.
[Ke 2007] Ke, D.; Sun, G.; Wang, Z. Effects of superoxide radicals on ACC synthase activity in chilling stressed etiolated mungbean seedlings (2007), Plant Growth Regul., 51, 83-91.
[Ralph 2007] Ralph, S.G.; Hudgins, J.W.; Jancsik, S.; Franceschi, V.R.; Bohlmann, J. Aminocyclopropane carboxylic acid synthase is a regulated step in ethylene-dependent induced conifer defense. Full-length cDNA cloning of a multigene family, differential constitutive, and wound- and insect-induced expression, and cellular and subcellular (2007), Plant Physiol., 143, 410-424.
[El-Sharkawy 2008] El-Sharkawy, I.; Kim, W.S.; Jayasankar, S.; Svircev, A.M.; Brown, D.C. Differential regulation of four members of the ACC synthase gene family in plum (2008), J. Exp. Bot., 59, 2009-2027.
[Xu 2008] Xu, S.L.; Rahman, A.; Baskin, T.I.; Kieber, J.J. Two leucine-rich repeat receptor kinases mediate signaling, linking cell wall biosynthesis and ACC synthase in Arabidopsis (2008), Plant Cell, 20, 3065-3079.
[Salman-Minkov 2008] Salman-Minkov, A.; Levi, A.; Wolf, S.; Trebitsh, T. ACC synthase genes are polymorphic in watermelon (Citrullus spp.) and differentially expressed in flowers and in response to auxin and gibberellin (2008), Plant Cell Physiol., 49, 740-750.
[Christians 2009] Christians, M.J.; Gingerich, D.J.; Hansen, M.; Binder, B.M.; Kieber, J.J.; Vierstra, R.D. The BTB ubiquitin ligases ETO1, EOL1 and EOL2 act collectively to regulate ethylene biosynthesis in Arabidopsis by controlling type-2 ACC synthase levels (2009), Plant J., 57, 332-345.
[Tang 2008] Tang, X.; Chang, L.; Wu, S.; Li, P.; Liu, G.; Wang, N.N. Auto-regulation of the promoter activities of Arabidopsis 1-aminocyclopropane-1-carboxylate synthase genes AtACS4, AtACS5, and AtACS7 in response to different plant hormones (2008), Plant Sci., 175, 161-167.
[Wever 2009] Wever, W.; McCallum, E.J.; Chakravorty, D.; Cazzonelli, C.I.; Botella, J.R. The 5 untranslated region of the VR-ACS1 mRNA acts as a strong translational enhancer in plants (2009), Transgenic Res., 19, 667-674.
[Lin 2010] Lin, L.C.; Hsu, J.H.; Wang, L.C. Identification of novel inhibitors of 1-aminocyclopropane-1-carboxylic acid synthase by chemical screening in Arabidopsis thaliana (2010), J. Biol. Chem., 285, 33445-33456.
[Skottke 2011] Skottke, K.; Yoon, G.; Kieber, J.; DeLong, A. Protein phosphatase 2A controls ethylene biosynthesis by differentially regulating the turnover of ACC synthase isoforms (2011), PLoS Genet., 7, e1001370.
[Yoon 2013] Yoon, G.M.; Kieber, J.J. 14-3-3 regulates 1-aminocyclopropane-1-carboxylate synthase protein turnover in Arabidopsis (2013), Plant Cell, 25, 1016-1028.
[Datta 2015] Datta, R.; Kumar, D.; Sultana, A.; Hazra, S.; Bhattacharyya, D.; Chattopadhyay, S. Glutathione regulates 1-aminocyclopropane-1-carboxylate synthase transcription via WRKY33 and 1-aminocyclopropane-1-carboxylate oxidase by modulating messenger RNA stability to induce ethylene synthesis during stress (2015), Plant Physiol., 169, 2963-2981 .
[Lee 2017] Lee, H.Y.; Chen, Y.C.; Kieber, J.J.; Yoon, G.M. Regulation of the turnover of ACC synthases by phytohormones and heterodimerization in Arabidopsis (2017), Plant J., 91, 491-504 .